INA1 (SGD:S000004405)
Organism: Saccharomyces cerevisiae S288C
Type: Gene Ontology causal activity model

Annotated activities:
- INA1 has no recorded molecular function [no data found: GO_REF:0000015]
- INA1 has no recorded biological process [no data found: GO_REF:0000015]
Other statements:
- INA1 (located in cell periphery) [high throughput direct assay: PMID 26928762]
- INA1 (located in fungal-type vacuole) [high throughput direct assay: PMID 26928762]
- INA1 (located in plasma membrane) [direct assay: PMID 24379413]